Taz1p (UniProt N1NWI7) (part 13 of 35)

Organism: Saccharomyces cerevisiae S288C

Reactions:
2-MLCL(16:0/16:0/16:0/0:0) => CL(14:0/16:1(11Z)/18:1(9Z)/20:1(13Z))
2-MLCL(16:0/16:0/16:0/0:0) => CL(14:0/16:1(11Z)/18:1(9Z)/22:0)
2-MLCL(16:0/16:0/16:0/0:0) => CL(14:0/16:1(11Z)/18:1(9Z)/22:1(11Z))
2-MLCL(16:0/16:0/16:0/0:0) => CL(14:0/16:1(11Z)/18:1(9Z)/22:1(9Z))
2-MLCL(16:0/16:0/16:0/0:0) => CL(14:0/16:1(11Z)/18:1(9Z)/24:0)
2-MLCL(16:0/16:0/16:0/0:0) => CL(14:0/16:1(11Z)/18:1(9Z)/24:1(11Z))
2-MLCL(16:0/16:0/16:0/0:0) => CL(14:0/16:1(11Z)/18:1(9Z)/24:1(9Z))
2-MLCL(16:0/16:0/16:0/0:0) => CL(14:0/16:1(11Z)/20:0/20:0)
2-MLCL(16:0/16:0/16:0/0:0) => CL(14:0/16:1(11Z)/20:0/20:1(11Z))
2-MLCL(16:0/16:0/16:0/0:0) => CL(14:0/16:1(11Z)/20:0/20:1(13Z))
2-MLCL(16:0/16:0/16:0/0:0) => CL(14:0/16:1(11Z)/20:0/22:0)
2-MLCL(16:0/16:0/16:0/0:0) => CL(14:0/16:1(11Z)/20:0/22:1(11Z))
2-MLCL(16:0/16:0/16:0/0:0) => CL(14:0/16:1(11Z)/20:0/22:1(9Z))
2-MLCL(16:0/16:0/16:0/0:0) => CL(14:0/16:1(11Z)/20:1(11Z)/20:1(11Z))
2-MLCL(16:0/16:0/16:0/0:0) => CL(14:0/16:1(11Z)/20:1(11Z)/20:1(13Z))
2-MLCL(16:0/16:0/16:0/0:0) => CL(14:0/16:1(11Z)/20:1(11Z)/22:0)
2-MLCL(16:0/16:0/16:0/0:0) => CL(14:0/16:1(11Z)/20:1(11Z)/22:1(11Z))
2-MLCL(16:0/16:0/16:0/0:0) => CL(14:0/16:1(11Z)/20:1(11Z)/22:1(9Z))
2-MLCL(16:0/16:0/16:0/0:0) => CL(14:0/16:1(11Z)/20:1(13Z)/20:1(11Z))
2-MLCL(16:0/16:0/16:0/0:0) => CL(14:0/16:1(11Z)/20:1(13Z)/20:1(13Z))
2-MLCL(16:0/16:0/16:0/0:0) => CL(14:0/16:1(11Z)/20:1(13Z)/22:0)
2-MLCL(16:0/16:0/16:0/0:0) => CL(14:0/16:1(11Z)/20:1(13Z)/22:1(11Z))
2-MLCL(16:0/16:0/16:0/0:0) => CL(14:0/16:1(11Z)/20:1(13Z)/22:1(9Z))
2-MLCL(16:0/16:0/16:0/0:0) => CL(14:0/16:1(9Z)/14:0/16:1(11Z))
2-MLCL(16:0/16:0/16:0/0:0) => CL(14:0/16:1(9Z)/14:0/16:1(9Z))
2-MLCL(16:0/16:0/16:0/0:0) => CL(14:0/16:1(9Z)/16:1(11Z)/16:1(11Z))
2-MLCL(16:0/16:0/16:0/0:0) => CL(14:0/16:1(9Z)/16:1(11Z)/16:1(9Z))
2-MLCL(16:0/16:0/16:0/0:0) => CL(14:0/16:1(9Z)/16:1(11Z)/18:0)
2-MLCL(16:0/16:0/16:0/0:0) => CL(14:0/16:1(9Z)/16:1(11Z)/18:1(11Z))
2-MLCL(16:0/16:0/16:0/0:0) => CL(14:0/16:1(9Z)/16:1(11Z)/18:1(9Z))
2-MLCL(16:0/16:0/16:0/0:0) => CL(14:0/16:1(9Z)/16:1(11Z)/20:0)
2-MLCL(16:0/16:0/16:0/0:0) => CL(14:0/16:1(9Z)/16:1(11Z)/20:1(11Z))
2-MLCL(16:0/16:0/16:0/0:0) => CL(14:0/16:1(9Z)/16:1(11Z)/20:1(13Z))
2-MLCL(16:0/16:0/16:0/0:0) => CL(14:0/16:1(9Z)/16:1(11Z)/22:0)
2-MLCL(16:0/16:0/16:0/0:0) => CL(14:0/16:1(9Z)/16:1(11Z)/22:1(11Z))
2-MLCL(16:0/16:0/16:0/0:0) => CL(14:0/16:1(9Z)/16:1(11Z)/22:1(9Z))
2-MLCL(16:0/16:0/16:0/0:0) => CL(14:0/16:1(9Z)/16:1(11Z)/24:0)
2-MLCL(16:0/16:0/16:0/0:0) => CL(14:0/16:1(9Z)/16:1(11Z)/24:1(11Z))
2-MLCL(16:0/16:0/16:0/0:0) => CL(14:0/16:1(9Z)/16:1(11Z)/24:1(9Z))
2-MLCL(16:0/16:0/16:0/0:0) => CL(14:0/16:1(9Z)/16:1(11Z)/26:0)
2-MLCL(16:0/16:0/16:0/0:0) => CL(14:0/16:1(9Z)/16:1(11Z)/26:1(11Z))
2-MLCL(16:0/16:0/16:0/0:0) => CL(14:0/16:1(9Z)/16:1(11Z)/26:1(9Z))
2-MLCL(14:0/16:1(9Z)/16:1(9Z)/0:0) => CL(14:0/16:1(9Z)/16:1(9Z)/16:1(11Z))
2-MLCL(14:0/16:1(9Z)/16:1(9Z)/0:0) => CL(14:0/16:1(9Z)/16:1(9Z)/16:1(9Z))
2-MLCL(14:0/16:1(9Z)/16:1(9Z)/0:0) => CL(14:0/16:1(9Z)/16:1(9Z)/18:0)
2-MLCL(14:0/16:1(9Z)/16:1(9Z)/0:0) => CL(14:0/16:1(9Z)/16:1(9Z)/18:1(11Z))
2-MLCL(14:0/16:1(9Z)/16:1(9Z)/0:0) => CL(14:0/16:1(9Z)/16:1(9Z)/18:1(9Z))
2-MLCL(14:0/16:1(9Z)/16:1(9Z)/0:0) => CL(14:0/16:1(9Z)/16:1(9Z)/20:0)
2-MLCL(14:0/16:1(9Z)/16:1(9Z)/0:0) => CL(14:0/16:1(9Z)/16:1(9Z)/20:1(11Z))
2-MLCL(14:0/16:1(9Z)/16:1(9Z)/0:0) => CL(14:0/16:1(9Z)/16:1(9Z)/20:1(13Z))
2-MLCL(14:0/16:1(9Z)/16:1(9Z)/0:0) => CL(14:0/16:1(9Z)/16:1(9Z)/22:0)
2-MLCL(14:0/16:1(9Z)/16:1(9Z)/0:0) => CL(14:0/16:1(9Z)/16:1(9Z)/22:1(11Z))
2-MLCL(14:0/16:1(9Z)/16:1(9Z)/0:0) => CL(14:0/16:1(9Z)/16:1(9Z)/22:1(9Z))
2-MLCL(14:0/16:1(9Z)/16:1(9Z)/0:0) => CL(14:0/16:1(9Z)/16:1(9Z)/24:0)
2-MLCL(14:0/16:1(9Z)/16:1(9Z)/0:0) => CL(14:0/16:1(9Z)/16:1(9Z)/24:1(11Z))
2-MLCL(14:0/16:1(9Z)/16:1(9Z)/0:0) => CL(14:0/16:1(9Z)/16:1(9Z)/24:1(9Z))
2-MLCL(14:0/16:1(9Z)/16:1(9Z)/0:0) => CL(14:0/16:1(9Z)/16:1(9Z)/26:0)
2-MLCL(14:0/16:1(9Z)/16:1(9Z)/0:0) => CL(14:0/16:1(9Z)/16:1(9Z)/26:1(11Z))
2-MLCL(14:0/16:1(9Z)/16:1(9Z)/0:0) => CL(14:0/16:1(9Z)/16:1(9Z)/26:1(9Z))
2-MLCL(16:0/16:0/16:0/0:0) => CL(14:0/16:1(9Z)/18:0/18:0)
2-MLCL(16:0/16:0/16:0/0:0) => CL(14:0/16:1(9Z)/18:0/18:1(11Z))
2-MLCL(16:0/16:0/16:0/0:0) => CL(14:0/16:1(9Z)/18:0/18:1(9Z))
2-MLCL(16:0/16:0/16:0/0:0) => CL(14:0/16:1(9Z)/18:0/20:0)
2-MLCL(16:0/16:0/16:0/0:0) => CL(14:0/16:1(9Z)/18:0/20:1(11Z))
2-MLCL(16:0/16:0/16:0/0:0) => CL(14:0/16:1(9Z)/18:0/20:1(13Z))
2-MLCL(16:0/16:0/16:0/0:0) => CL(14:0/16:1(9Z)/18:0/22:0)
2-MLCL(16:0/16:0/16:0/0:0) => CL(14:0/16:1(9Z)/18:0/22:1(11Z))
2-MLCL(16:0/16:0/16:0/0:0) => CL(14:0/16:1(9Z)/18:0/22:1(9Z))
2-MLCL(16:0/16:0/16:0/0:0) => CL(14:0/16:1(9Z)/18:0/24:0)
2-MLCL(16:0/16:0/16:0/0:0) => CL(14:0/16:1(9Z)/18:0/24:1(11Z))
2-MLCL(16:0/16:0/16:0/0:0) => CL(14:0/16:1(9Z)/18:0/24:1(9Z))
2-MLCL(16:0/16:0/16:0/0:0) => CL(14:0/16:1(9Z)/18:1(11Z)/18:1(11Z))
2-MLCL(16:0/16:0/16:0/0:0) => CL(14:0/16:1(9Z)/18:1(11Z)/18:1(9Z))
2-MLCL(16:0/16:0/16:0/0:0) => CL(14:0/16:1(9Z)/18:1(11Z)/20:0)
2-MLCL(16:0/16:0/16:0/0:0) => CL(14:0/16:1(9Z)/18:1(11Z)/20:1(11Z))
2-MLCL(16:0/16:0/16:0/0:0) => CL(14:0/16:1(9Z)/18:1(11Z)/20:1(13Z))
2-MLCL(16:0/16:0/16:0/0:0) => CL(14:0/16:1(9Z)/18:1(11Z)/22:0)
2-MLCL(16:0/16:0/16:0/0:0) => CL(14:0/16:1(9Z)/18:1(11Z)/22:1(11Z))
2-MLCL(16:0/16:0/16:0/0:0) => CL(14:0/16:1(9Z)/18:1(11Z)/22:1(9Z))
2-MLCL(16:0/16:0/16:0/0:0) => CL(14:0/16:1(9Z)/18:1(11Z)/24:0)
2-MLCL(16:0/16:0/16:0/0:0) => CL(14:0/16:1(9Z)/18:1(11Z)/24:1(11Z))
2-MLCL(16:0/16:0/16:0/0:0) => CL(14:0/16:1(9Z)/18:1(11Z)/24:1(9Z))
2-MLCL(16:0/16:0/16:0/0:0) => CL(14:0/16:1(9Z)/18:1(9Z)/18:1(11Z))
2-MLCL(16:0/16:0/16:0/0:0) => CL(14:0/16:1(9Z)/18:1(9Z)/18:1(9Z))
2-MLCL(16:0/16:0/16:0/0:0) => CL(14:0/16:1(9Z)/18:1(9Z)/20:0)
2-MLCL(16:0/16:0/16:0/0:0) => CL(14:0/16:1(9Z)/18:1(9Z)/20:1(11Z))
2-MLCL(16:0/16:0/16:0/0:0) => CL(14:0/16:1(9Z)/18:1(9Z)/20:1(13Z))
2-MLCL(16:0/16:0/16:0/0:0) => CL(14:0/16:1(9Z)/18:1(9Z)/22:0)
2-MLCL(16:0/16:0/16:0/0:0) => CL(14:0/16:1(9Z)/18:1(9Z)/22:1(11Z))
2-MLCL(16:0/16:0/16:0/0:0) => CL(14:0/16:1(9Z)/18:1(9Z)/22:1(9Z))
2-MLCL(16:0/16:0/16:0/0:0) => CL(14:0/16:1(9Z)/18:1(9Z)/24:0)
2-MLCL(16:0/16:0/16:0/0:0) => CL(14:0/16:1(9Z)/18:1(9Z)/24:1(11Z))
2-MLCL(16:0/16:0/16:0/0:0) => CL(14:0/16:1(9Z)/18:1(9Z)/24:1(9Z))
2-MLCL(16:0/16:0/16:0/0:0) => CL(14:0/16:1(9Z)/20:0/20:0)
2-MLCL(16:0/16:0/16:0/0:0) => CL(14:0/16:1(9Z)/20:0/20:1(11Z))
2-MLCL(16:0/16:0/16:0/0:0) => CL(14:0/16:1(9Z)/20:0/20:1(13Z))
2-MLCL(16:0/16:0/16:0/0:0) => CL(14:0/16:1(9Z)/20:0/22:0)
2-MLCL(16:0/16:0/16:0/0:0) => CL(14:0/16:1(9Z)/20:0/22:1(11Z))
2-MLCL(16:0/16:0/16:0/0:0) => CL(14:0/16:1(9Z)/20:0/22:1(9Z))
2-MLCL(16:0/16:0/16:0/0:0) => CL(14:0/16:1(9Z)/20:1(11Z)/20:1(11Z))
2-MLCL(16:0/16:0/16:0/0:0) => CL(14:0/16:1(9Z)/20:1(11Z)/20:1(13Z))
2-MLCL(16:0/16:0/16:0/0:0) => CL(14:0/16:1(9Z)/20:1(11Z)/22:0)
2-MLCL(16:0/16:0/16:0/0:0) => CL(14:0/16:1(9Z)/20:1(11Z)/22:1(11Z))
2-MLCL(16:0/16:0/16:0/0:0) => CL(14:0/16:1(9Z)/20:1(11Z)/22:1(9Z))
2-MLCL(16:0/16:0/16:0/0:0) => CL(14:0/16:1(9Z)/20:1(13Z)/20:1(11Z))
2-MLCL(16:0/16:0/16:0/0:0) => CL(14:0/16:1(9Z)/20:1(13Z)/20:1(13Z))
2-MLCL(16:0/16:0/16:0/0:0) => CL(14:0/16:1(9Z)/20:1(13Z)/22:0)
2-MLCL(16:0/16:0/16:0/0:0) => CL(14:0/16:1(9Z)/20:1(13Z)/22:1(11Z))
2-MLCL(16:0/16:0/16:0/0:0) => CL(14:0/16:1(9Z)/20:1(13Z)/22:1(9Z))
2-MLCL(16:0/16:0/16:0/0:0) => CL(14:0/18:0/14:0/18:0)
2-MLCL(18:0/18:0/18:0/0:0) => CL(14:0/18:0/18:0/18:0)
2-MLCL(14:0/18:0/18:0/0:0) => CL(14:0/18:0/18:0/18:1(11Z))
2-MLCL(14:0/18:0/18:0/0:0) => CL(14:0/18:0/18:0/18:1(9Z))
2-MLCL(18:0/18:0/20:0/0:0) => CL(14:0/18:0/18:0/20:0)
2-MLCL(14:0/18:0/18:0/0:0) => CL(14:0/18:0/18:0/20:1(11Z))
2-MLCL(14:0/18:0/18:0/0:0) => CL(14:0/18:0/18:0/20:1(13Z))
2-MLCL(14:0/18:0/18:0/0:0) => CL(14:0/18:0/18:0/22:0)
2-MLCL(14:0/18:0/18:0/0:0) => CL(14:0/18:0/18:0/22:1(11Z))
2-MLCL(14:0/18:0/18:0/0:0) => CL(14:0/18:0/18:0/22:1(9Z))
2-MLCL(16:0/16:0/16:0/0:0) => CL(14:0/18:0/18:1(11Z)/18:1(11Z))
2-MLCL(16:0/16:0/16:0/0:0) => CL(14:0/18:0/18:1(11Z)/18:1(9Z))
2-MLCL(16:0/16:0/16:0/0:0) => CL(14:0/18:0/18:1(11Z)/20:0)
2-MLCL(16:0/16:0/16:0/0:0) => CL(14:0/18:0/18:1(11Z)/20:1(11Z))
2-MLCL(16:0/16:0/16:0/0:0) => CL(14:0/18:0/18:1(11Z)/20:1(13Z))
2-MLCL(16:0/16:0/16:0/0:0) => CL(14:0/18:0/18:1(11Z)/22:0)
2-MLCL(16:0/16:0/16:0/0:0) => CL(14:0/18:0/18:1(11Z)/22:1(11Z))
2-MLCL(16:0/16:0/16:0/0:0) => CL(14:0/18:0/18:1(11Z)/22:1(9Z))
2-MLCL(16:0/16:0/16:0/0:0) => CL(14:0/18:0/18:1(9Z)/18:1(11Z))
2-MLCL(16:0/16:0/16:0/0:0) => CL(14:0/18:0/18:1(9Z)/18:1(9Z))
2-MLCL(16:0/16:0/16:0/0:0) => CL(14:0/18:0/18:1(9Z)/20:0)
2-MLCL(16:0/16:0/16:0/0:0) => CL(14:0/18:0/18:1(9Z)/20:1(11Z))
2-MLCL(16:0/16:0/16:0/0:0) => CL(14:0/18:0/18:1(9Z)/20:1(13Z))
2-MLCL(16:0/16:0/16:0/0:0) => CL(14:0/18:0/18:1(9Z)/22:0)
2-MLCL(16:0/16:0/16:0/0:0) => CL(14:0/18:0/18:1(9Z)/22:1(11Z))
2-MLCL(16:0/16:0/16:0/0:0) => CL(14:0/18:0/18:1(9Z)/22:1(9Z))
2-MLCL(14:0/18:0/20:0/0:0) => CL(14:0/18:0/20:0/20:0)
2-MLCL(14:0/18:0/20:0/0:0) => CL(14:0/18:0/20:0/20:1(11Z))
2-MLCL(14:0/18:0/20:0/0:0) => CL(14:0/18:0/20:0/20:1(13Z))
2-MLCL(16:0/16:0/16:0/0:0) => CL(14:0/18:0/20:1(11Z)/20:1(11Z))
2-MLCL(16:0/16:0/16:0/0:0) => CL(14:0/18:0/20:1(11Z)/20:1(13Z))
2-MLCL(16:0/16:0/16:0/0:0) => CL(14:0/18:0/20:1(13Z)/20:1(11Z))
2-MLCL(16:0/16:0/16:0/0:0) => CL(14:0/18:0/20:1(13Z)/20:1(13Z))
2-MLCL(16:0/16:0/16:0/0:0) => CL(14:0/18:1(11Z)/14:0/18:1(11Z))
2-MLCL(16:0/16:0/16:0/0:0) => CL(14:0/18:1(11Z)/14:0/18:1(9Z))
2-MLCL(16:0/16:0/16:0/0:0) => CL(14:0/18:1(11Z)/18:1(11Z)/18:1(11Z))
2-MLCL(16:0/16:0/16:0/0:0) => CL(14:0/18:1(11Z)/18:1(11Z)/18:1(9Z))
2-MLCL(16:0/16:0/16:0/0:0) => CL(14:0/18:1(11Z)/18:1(11Z)/20:0)
2-MLCL(16:0/16:0/16:0/0:0) => CL(14:0/18:1(11Z)/18:1(11Z)/20:1(11Z))
2-MLCL(16:0/16:0/16:0/0:0) => CL(14:0/18:1(11Z)/18:1(11Z)/20:1(13Z))
2-MLCL(16:0/16:0/16:0/0:0) => CL(14:0/18:1(11Z)/18:1(11Z)/22:0)
2-MLCL(16:0/16:0/16:0/0:0) => CL(14:0/18:1(11Z)/18:1(11Z)/22:1(11Z))
2-MLCL(16:0/16:0/16:0/0:0) => CL(14:0/18:1(11Z)/18:1(11Z)/22:1(9Z))
2-MLCL(16:0/16:0/16:0/0:0) => CL(14:0/18:1(11Z)/18:1(9Z)/18:1(11Z))
2-MLCL(16:0/16:0/16:0/0:0) => CL(14:0/18:1(11Z)/18:1(9Z)/18:1(9Z))
2-MLCL(16:0/16:0/16:0/0:0) => CL(14:0/18:1(11Z)/18:1(9Z)/20:0)
2-MLCL(16:0/16:0/16:0/0:0) => CL(14:0/18:1(11Z)/18:1(9Z)/20:1(11Z))
2-MLCL(16:0/16:0/16:0/0:0) => CL(14:0/18:1(11Z)/18:1(9Z)/20:1(13Z))
2-MLCL(16:0/16:0/16:0/0:0) => CL(14:0/18:1(11Z)/18:1(9Z)/22:0)
2-MLCL(16:0/16:0/16:0/0:0) => CL(14:0/18:1(11Z)/18:1(9Z)/22:1(11Z))
2-MLCL(16:0/16:0/16:0/0:0) => CL(14:0/18:1(11Z)/18:1(9Z)/22:1(9Z))
2-MLCL(16:0/16:0/16:0/0:0) => CL(14:0/18:1(11Z)/20:0/20:0)
2-MLCL(16:0/16:0/16:0/0:0) => CL(14:0/18:1(11Z)/20:0/20:1(11Z))
2-MLCL(16:0/16:0/16:0/0:0) => CL(14:0/18:1(11Z)/20:0/20:1(13Z))
2-MLCL(16:0/16:0/16:0/0:0) => CL(14:0/18:1(11Z)/20:1(11Z)/20:1(11Z))
2-MLCL(16:0/16:0/16:0/0:0) => CL(14:0/18:1(11Z)/20:1(11Z)/20:1(13Z))
2-MLCL(16:0/16:0/16:0/0:0) => CL(14:0/18:1(11Z)/20:1(13Z)/20:1(11Z))
2-MLCL(16:0/16:0/16:0/0:0) => CL(14:0/18:1(11Z)/20:1(13Z)/20:1(13Z))
2-MLCL(16:0/16:0/16:0/0:0) => CL(14:0/18:1(9Z)/14:0/18:1(11Z))
2-MLCL(16:0/16:0/16:0/0:0) => CL(14:0/18:1(9Z)/14:0/18:1(9Z))
2-MLCL(16:0/16:0/16:0/0:0) => CL(14:0/18:1(9Z)/18:1(11Z)/18:1(11Z))
2-MLCL(16:0/16:0/16:0/0:0) => CL(14:0/18:1(9Z)/18:1(11Z)/18:1(9Z))
2-MLCL(16:0/16:0/16:0/0:0) => CL(14:0/18:1(9Z)/18:1(11Z)/20:0)
2-MLCL(16:0/16:0/16:0/0:0) => CL(14:0/18:1(9Z)/18:1(11Z)/20:1(11Z))
2-MLCL(16:0/16:0/16:0/0:0) => CL(14:0/18:1(9Z)/18:1(11Z)/20:1(13Z))
2-MLCL(16:0/16:0/16:0/0:0) => CL(14:0/18:1(9Z)/18:1(11Z)/22:0)
2-MLCL(16:0/16:0/16:0/0:0) => CL(14:0/18:1(9Z)/18:1(11Z)/22:1(11Z))
2-MLCL(16:0/16:0/16:0/0:0) => CL(14:0/18:1(9Z)/18:1(11Z)/22:1(9Z))
2-MLCL(16:0/16:0/16:0/0:0) => CL(14:0/18:1(9Z)/18:1(9Z)/18:1(11Z))
2-MLCL(16:0/16:0/16:0/0:0) => CL(14:0/18:1(9Z)/18:1(9Z)/18:1(9Z))
2-MLCL(16:0/16:0/16:0/0:0) => CL(14:0/18:1(9Z)/18:1(9Z)/20:0)
2-MLCL(16:0/16:0/16:0/0:0) => CL(14:0/18:1(9Z)/18:1(9Z)/20:1(11Z))
2-MLCL(16:0/16:0/16:0/0:0) => CL(14:0/18:1(9Z)/18:1(9Z)/20:1(13Z))
2-MLCL(16:0/16:0/16:0/0:0) => CL(14:0/18:1(9Z)/18:1(9Z)/22:0)
2-MLCL(16:0/16:0/16:0/0:0) => CL(14:0/18:1(9Z)/18:1(9Z)/22:1(11Z))
2-MLCL(16:0/16:0/16:0/0:0) => CL(14:0/18:1(9Z)/18:1(9Z)/22:1(9Z))
2-MLCL(16:0/16:0/16:0/0:0) => CL(14:0/18:1(9Z)/20:0/20:0)
2-MLCL(16:0/16:0/16:0/0:0) => CL(14:0/18:1(9Z)/20:0/20:1(11Z))
2-MLCL(16:0/16:0/16:0/0:0) => CL(14:0/18:1(9Z)/20:0/20:1(13Z))
2-MLCL(16:0/16:0/16:0/0:0) => CL(14:0/18:1(9Z)/20:1(11Z)/20:1(11Z))
2-MLCL(16:0/16:0/16:0/0:0) => CL(14:0/18:1(9Z)/20:1(11Z)/20:1(13Z))
2-MLCL(16:0/16:0/16:0/0:0) => CL(14:0/18:1(9Z)/20:1(13Z)/20:1(11Z))
2-MLCL(16:0/16:0/16:0/0:0) => CL(14:0/18:1(9Z)/20:1(13Z)/20:1(13Z))
2-MLCL(16:0/16:0/16:0/0:0) => CL(14:0/20:0/14:0/20:0)
2-MLCL(16:0/16:0/16:0/0:0) => CL(14:0/20:1(11Z)/14:0/20:1(11Z))
2-MLCL(16:0/16:0/16:0/0:0) => CL(14:0/20:1(11Z)/14:0/20:1(13Z))
2-MLCL(16:0/16:0/16:0/0:0) => CL(14:0/20:1(13Z)/14:0/20:1(11Z))
2-MLCL(16:0/16:0/16:0/0:0) => CL(14:0/20:1(13Z)/14:0/20:1(13Z))
2-MLCL(16:0/16:0/16:0/0:0) => CL(14:0/22:0/14:0/22:0)
2-MLCL(16:0/16:0/16:0/0:0) => CL(14:0/22:1(11Z)/14:0/22:1(11Z))
2-MLCL(16:0/16:0/16:0/0:0) => CL(14:0/22:1(11Z)/14:0/22:1(9Z))
2-MLCL(16:0/16:0/16:0/0:0) => CL(14:0/22:1(9Z)/14:0/22:1(11Z))
2-MLCL(16:0/16:0/16:0/0:0) => CL(14:0/22:1(9Z)/14:0/22:1(9Z))
2-MLCL(16:0/16:0/16:0/0:0) => CL(14:1(11Z)/14:1(11Z)/14:1(11Z)/18:0)
2-MLCL(16:0/16:0/16:0/0:0) => CL(14:1(11Z)/14:1(11Z)/14:1(11Z)/18:1(11Z))
2-MLCL(16:0/16:0/16:0/0:0) => CL(14:1(11Z)/14:1(11Z)/14:1(11Z)/18:1(9Z))
2-MLCL(16:0/16:0/16:0/0:0) => CL(14:1(11Z)/14:1(11Z)/14:1(11Z)/20:0)
2-MLCL(16:0/16:0/16:0/0:0) => CL(14:1(11Z)/14:1(11Z)/14:1(11Z)/20:1(11Z))
2-MLCL(16:0/16:0/16:0/0:0) => CL(14:1(11Z)/14:1(11Z)/14:1(11Z)/20:1(13Z))
2-MLCL(16:0/16:0/16:0/0:0) => CL(14:1(11Z)/14:1(11Z)/14:1(11Z)/22:0)
2-MLCL(16:0/16:0/16:0/0:0) => CL(14:1(11Z)/14:1(11Z)/14:1(11Z)/22:1(11Z))
2-MLCL(16:0/16:0/16:0/0:0) => CL(14:1(11Z)/14:1(11Z)/14:1(11Z)/22:1(9Z))
2-MLCL(16:0/16:0/16:0/0:0) => CL(14:1(11Z)/14:1(11Z)/14:1(11Z)/24:0)
2-MLCL(16:0/16:0/16:0/0:0) => CL(14:1(11Z)/14:1(11Z)/14:1(11Z)/24:1(11Z))
2-MLCL(16:0/16:0/16:0/0:0) => CL(14:1(11Z)/14:1(11Z)/14:1(11Z)/24:1(9Z))
2-MLCL(16:0/16:0/16:0/0:0) => CL(14:1(11Z)/14:1(11Z)/14:1(11Z)/26:0)
2-MLCL(16:0/16:0/16:0/0:0) => CL(14:1(11Z)/14:1(11Z)/14:1(11Z)/26:1(11Z))
2-MLCL(16:0/16:0/16:0/0:0) => CL(14:1(11Z)/14:1(11Z)/14:1(11Z)/26:1(9Z))
2-MLCL(16:0/16:0/16:0/0:0) => CL(14:1(11Z)/14:1(11Z)/14:1(11Z)/28:0)
2-MLCL(16:0/16:0/16:0/0:0) => CL(14:1(11Z)/14:1(11Z)/14:1(11Z)/28:1(11Z))
2-MLCL(16:0/16:0/16:0/0:0) => CL(14:1(11Z)/14:1(11Z)/14:1(11Z)/28:1(9Z))
2-MLCL(16:0/16:0/16:0/0:0) => CL(14:1(11Z)/14:1(11Z)/14:1(11Z)/30:0)
2-MLCL(16:0/16:0/16:0/0:0) => CL(14:1(11Z)/14:1(11Z)/14:1(9Z)/18:0)
2-MLCL(16:0/16:0/16:0/0:0) => CL(14:1(11Z)/14:1(11Z)/14:1(9Z)/18:1(11Z))
2-MLCL(16:0/16:0/16:0/0:0) => CL(14:1(11Z)/14:1(11Z)/14:1(9Z)/18:1(9Z))
2-MLCL(16:0/16:0/16:0/0:0) => CL(14:1(11Z)/14:1(11Z)/14:1(9Z)/20:0)
2-MLCL(16:0/16:0/16:0/0:0) => CL(14:1(11Z)/14:1(11Z)/14:1(9Z)/20:1(11Z))
2-MLCL(16:0/16:0/16:0/0:0) => CL(14:1(11Z)/14:1(11Z)/14:1(9Z)/20:1(13Z))
2-MLCL(16:0/16:0/16:0/0:0) => CL(14:1(11Z)/14:1(11Z)/14:1(9Z)/22:0)
2-MLCL(16:0/16:0/16:0/0:0) => CL(14:1(11Z)/14:1(11Z)/14:1(9Z)/22:1(11Z))
2-MLCL(16:0/16:0/16:0/0:0) => CL(14:1(11Z)/14:1(11Z)/14:1(9Z)/22:1(9Z))
2-MLCL(16:0/16:0/16:0/0:0) => CL(14:1(11Z)/14:1(11Z)/14:1(9Z)/24:0)
2-MLCL(16:0/16:0/16:0/0:0) => CL(14:1(11Z)/14:1(11Z)/14:1(9Z)/24:1(11Z))
2-MLCL(16:0/16:0/16:0/0:0) => CL(14:1(11Z)/14:1(11Z)/14:1(9Z)/24:1(9Z))
2-MLCL(16:0/16:0/16:0/0:0) => CL(14:1(11Z)/14:1(11Z)/14:1(9Z)/26:0)
2-MLCL(16:0/16:0/16:0/0:0) => CL(14:1(11Z)/14:1(11Z)/14:1(9Z)/26:1(11Z))
2-MLCL(16:0/16:0/16:0/0:0) => CL(14:1(11Z)/14:1(11Z)/14:1(9Z)/26:1(9Z))
2-MLCL(16:0/16:0/16:0/0:0) => CL(14:1(11Z)/14:1(11Z)/14:1(9Z)/28:0)
2-MLCL(16:0/16:0/16:0/0:0) => CL(14:1(11Z)/14:1(11Z)/14:1(9Z)/28:1(11Z))
2-MLCL(16:0/16:0/16:0/0:0) => CL(14:1(11Z)/14:1(11Z)/14:1(9Z)/28:1(9Z))
2-MLCL(16:0/16:0/16:0/0:0) => CL(14:1(11Z)/14:1(11Z)/14:1(9Z)/30:0)
2-MLCL(16:0/16:0/16:0/0:0) => CL(14:1(11Z)/14:1(11Z)/15:0/23:1(11Z))
2-MLCL(16:0/16:0/16:0/0:0) => CL(14:1(11Z)/14:1(11Z)/15:0/23:1(9Z))
2-MLCL(16:0/16:0/16:0/0:0) => CL(14:1(11Z)/14:1(11Z)/15:0/25:0)
2-MLCL(16:0/16:0/16:0/0:0) => CL(14:1(11Z)/14:1(11Z)/15:0/25:1(11Z))
2-MLCL(16:0/16:0/16:0/0:0) => CL(14:1(11Z)/14:1(11Z)/15:0/25:1(9Z))
2-MLCL(16:0/16:0/16:0/0:0) => CL(14:1(11Z)/14:1(11Z)/15:0/27:0)
2-MLCL(16:0/16:0/16:0/0:0) => CL(14:1(11Z)/14:1(11Z)/15:0/27:1(11Z))
2-MLCL(16:0/16:0/16:0/0:0) => CL(14:1(11Z)/14:1(11Z)/15:0/27:1(9Z))
2-MLCL(16:0/16:0/16:0/0:0) => CL(14:1(11Z)/14:1(11Z)/15:0/29:0)
2-MLCL(16:0/16:0/16:0/0:0) => CL(14:1(11Z)/14:1(11Z)/15:1(11Z)/23:1(11Z))
2-MLCL(16:0/16:0/16:0/0:0) => CL(14:1(11Z)/14:1(11Z)/15:1(11Z)/23:1(9Z))
2-MLCL(16:0/16:0/16:0/0:0) => CL(14:1(11Z)/14:1(11Z)/15:1(11Z)/25:0)
2-MLCL(16:0/16:0/16:0/0:0) => CL(14:1(11Z)/14:1(11Z)/15:1(11Z)/25:1(11Z))
2-MLCL(16:0/16:0/16:0/0:0) => CL(14:1(11Z)/14:1(11Z)/15:1(11Z)/25:1(9Z))
2-MLCL(16:0/16:0/16:0/0:0) => CL(14:1(11Z)/14:1(11Z)/15:1(11Z)/27:0)
2-MLCL(16:0/16:0/16:0/0:0) => CL(14:1(11Z)/14:1(11Z)/15:1(11Z)/27:1(11Z))
2-MLCL(16:0/16:0/16:0/0:0) => CL(14:1(11Z)/14:1(11Z)/15:1(11Z)/27:1(9Z))
2-MLCL(16:0/16:0/16:0/0:0) => CL(14:1(11Z)/14:1(11Z)/15:1(11Z)/29:0)
2-MLCL(16:0/16:0/16:0/0:0) => CL(14:1(11Z)/14:1(11Z)/15:1(9Z)/23:1(11Z))
2-MLCL(16:0/16:0/16:0/0:0) => CL(14:1(11Z)/14:1(11Z)/15:1(9Z)/23:1(9Z))
2-MLCL(16:0/16:0/16:0/0:0) => CL(14:1(11Z)/14:1(11Z)/15:1(9Z)/25:0)
2-MLCL(16:0/16:0/16:0/0:0) => CL(14:1(11Z)/14:1(11Z)/15:1(9Z)/25:1(11Z))
2-MLCL(16:0/16:0/16:0/0:0) => CL(14:1(11Z)/14:1(11Z)/15:1(9Z)/25:1(9Z))
2-MLCL(16:0/16:0/16:0/0:0) => CL(14:1(11Z)/14:1(11Z)/15:1(9Z)/27:0)
2-MLCL(16:0/16:0/16:0/0:0) => CL(14:1(11Z)/14:1(11Z)/15:1(9Z)/27:1(11Z))
2-MLCL(16:0/16:0/16:0/0:0) => CL(14:1(11Z)/14:1(11Z)/15:1(9Z)/27:1(9Z))
2-MLCL(16:0/16:0/16:0/0:0) => CL(14:1(11Z)/14:1(11Z)/15:1(9Z)/29:0)
2-MLCL(16:0/16:0/16:0/0:0) => CL(14:1(11Z)/14:1(11Z)/16:0/16:1(11Z))
2-MLCL(16:0/16:0/16:0/0:0) => CL(14:1(11Z)/14:1(11Z)/16:0/16:1(9Z))
2-MLCL(16:0/16:0/16:0/0:0) => CL(14:1(11Z)/14:1(11Z)/16:0/18:0)
2-MLCL(16:0/16:0/16:0/0:0) => CL(14:1(11Z)/14:1(11Z)/16:0/18:1(11Z))
2-MLCL(16:0/16:0/16:0/0:0) => CL(14:1(11Z)/14:1(11Z)/16:0/18:1(9Z))
2-MLCL(16:0/16:0/16:0/0:0) => CL(14:1(11Z)/14:1(11Z)/16:0/20:0)
2-MLCL(16:0/16:0/16:0/0:0) => CL(14:1(11Z)/14:1(11Z)/16:0/20:1(11Z))
2-MLCL(16:0/16:0/16:0/0:0) => CL(14:1(11Z)/14:1(11Z)/16:0/20:1(13Z))
2-MLCL(16:0/16:0/16:0/0:0) => CL(14:1(11Z)/14:1(11Z)/16:0/22:0)
2-MLCL(16:0/16:0/16:0/0:0) => CL(14:1(11Z)/14:1(11Z)/16:0/22:1(11Z))
2-MLCL(16:0/16:0/16:0/0:0) => CL(14:1(11Z)/14:1(11Z)/16:0/22:1(9Z))
2-MLCL(16:0/16:0/16:0/0:0) => CL(14:1(11Z)/14:1(11Z)/16:0/24:0)
2-MLCL(16:0/16:0/16:0/0:0) => CL(14:1(11Z)/14:1(11Z)/16:0/24:1(11Z))
2-MLCL(16:0/16:0/16:0/0:0) => CL(14:1(11Z)/14:1(11Z)/16:0/24:1(9Z))
2-MLCL(16:0/16:0/16:0/0:0) => CL(14:1(11Z)/14:1(11Z)/16:0/26:0)
2-MLCL(16:0/16:0/16:0/0:0) => CL(14:1(11Z)/14:1(11Z)/16:0/26:1(11Z))
2-MLCL(16:0/16:0/16:0/0:0) => CL(14:1(11Z)/14:1(11Z)/16:0/26:1(9Z))
2-MLCL(16:0/16:0/16:0/0:0) => CL(14:1(11Z)/14:1(11Z)/16:0/28:0)
2-MLCL(16:0/16:0/16:0/0:0) => CL(14:1(11Z)/14:1(11Z)/16:0/28:1(11Z))
2-MLCL(16:0/16:0/16:0/0:0) => CL(14:1(11Z)/14:1(11Z)/16:0/28:1(9Z))
2-MLCL(16:0/16:0/16:0/0:0) => CL(14:1(11Z)/14:1(11Z)/16:1(11Z)/18:0)
2-MLCL(16:0/16:0/16:0/0:0) => CL(14:1(11Z)/14:1(11Z)/16:1(11Z)/18:1(11Z))
2-MLCL(16:0/16:0/16:0/0:0) => CL(14:1(11Z)/14:1(11Z)/16:1(11Z)/18:1(9Z))
2-MLCL(16:0/16:0/16:0/0:0) => CL(14:1(11Z)/14:1(11Z)/16:1(11Z)/20:0)
2-MLCL(16:0/16:0/16:0/0:0) => CL(14:1(11Z)/14:1(11Z)/16:1(11Z)/20:1(11Z))
2-MLCL(16:0/16:0/16:0/0:0) => CL(14:1(11Z)/14:1(11Z)/16:1(11Z)/20:1(13Z))
2-MLCL(16:0/16:0/16:0/0:0) => CL(14:1(11Z)/14:1(11Z)/16:1(11Z)/22:0)
2-MLCL(16:0/16:0/16:0/0:0) => CL(14:1(11Z)/14:1(11Z)/16:1(11Z)/22:1(11Z))
2-MLCL(16:0/16:0/16:0/0:0) => CL(14:1(11Z)/14:1(11Z)/16:1(11Z)/22:1(9Z))
2-MLCL(16:0/16:0/16:0/0:0) => CL(14:1(11Z)/14:1(11Z)/16:1(11Z)/24:0)
2-MLCL(16:0/16:0/16:0/0:0) => CL(14:1(11Z)/14:1(11Z)/16:1(11Z)/24:1(11Z))
2-MLCL(16:0/16:0/16:0/0:0) => CL(14:1(11Z)/14:1(11Z)/16:1(11Z)/24:1(9Z))
2-MLCL(16:0/16:0/16:0/0:0) => CL(14:1(11Z)/14:1(11Z)/16:1(11Z)/26:0)
2-MLCL(16:0/16:0/16:0/0:0) => CL(14:1(11Z)/14:1(11Z)/16:1(11Z)/26:1(11Z))
2-MLCL(16:0/16:0/16:0/0:0) => CL(14:1(11Z)/14:1(11Z)/16:1(11Z)/26:1(9Z))
2-MLCL(16:0/16:0/16:0/0:0) => CL(14:1(11Z)/14:1(11Z)/16:1(11Z)/28:0)
2-MLCL(16:0/16:0/16:0/0:0) => CL(14:1(11Z)/14:1(11Z)/16:1(11Z)/28:1(11Z))
2-MLCL(16:0/16:0/16:0/0:0) => CL(14:1(11Z)/14:1(11Z)/16:1(11Z)/28:1(9Z))
2-MLCL(16:0/16:0/16:0/0:0) => CL(14:1(11Z)/14:1(11Z)/16:1(9Z)/18:0)
2-MLCL(16:0/16:0/16:0/0:0) => CL(14:1(11Z)/14:1(11Z)/16:1(9Z)/18:1(11Z))
2-MLCL(16:0/16:0/16:0/0:0) => CL(14:1(11Z)/14:1(11Z)/16:1(9Z)/18:1(9Z))
2-MLCL(16:0/16:0/16:0/0:0) => CL(14:1(11Z)/14:1(11Z)/16:1(9Z)/20:0)
2-MLCL(16:0/16:0/16:0/0:0) => CL(14:1(11Z)/14:1(11Z)/16:1(9Z)/20:1(11Z))
2-MLCL(16:0/16:0/16:0/0:0) => CL(14:1(11Z)/14:1(11Z)/16:1(9Z)/20:1(13Z))
2-MLCL(16:0/16:0/16:0/0:0) => CL(14:1(11Z)/14:1(11Z)/16:1(9Z)/22:0)
2-MLCL(16:0/16:0/16:0/0:0) => CL(14:1(11Z)/14:1(11Z)/16:1(9Z)/22:1(11Z))
2-MLCL(16:0/16:0/16:0/0:0) => CL(14:1(11Z)/14:1(11Z)/16:1(9Z)/22:1(9Z))
2-MLCL(16:0/16:0/16:0/0:0) => CL(14:1(11Z)/14:1(11Z)/16:1(9Z)/24:0)
2-MLCL(16:0/16:0/16:0/0:0) => CL(14:1(11Z)/14:1(11Z)/16:1(9Z)/24:1(11Z))
2-MLCL(16:0/16:0/16:0/0:0) => CL(14:1(11Z)/14:1(11Z)/16:1(9Z)/24:1(9Z))
2-MLCL(16:0/16:0/16:0/0:0) => CL(14:1(11Z)/14:1(11Z)/16:1(9Z)/26:0)
2-MLCL(16:0/16:0/16:0/0:0) => CL(14:1(11Z)/14:1(11Z)/16:1(9Z)/26:1(11Z))
2-MLCL(16:0/16:0/16:0/0:0) => CL(14:1(11Z)/14:1(11Z)/16:1(9Z)/26:1(9Z))
2-MLCL(16:0/16:0/16:0/0:0) => CL(14:1(11Z)/14:1(11Z)/16:1(9Z)/28:0)
2-MLCL(16:0/16:0/16:0/0:0) => CL(14:1(11Z)/14:1(11Z)/16:1(9Z)/28:1(11Z))
2-MLCL(16:0/16:0/16:0/0:0) => CL(14:1(11Z)/14:1(11Z)/16:1(9Z)/28:1(9Z))
2-MLCL(16:0/16:0/16:0/0:0) => CL(14:1(11Z)/14:1(11Z)/18:0/18:1(11Z))
2-MLCL(16:0/16:0/16:0/0:0) => CL(14:1(11Z)/14:1(11Z)/18:0/18:1(9Z))
2-MLCL(16:0/16:0/16:0/0:0) => CL(14:1(11Z)/14:1(11Z)/18:0/20:0)
2-MLCL(16:0/16:0/16:0/0:0) => CL(14:1(11Z)/14:1(11Z)/18:0/20:1(11Z))
2-MLCL(16:0/16:0/16:0/0:0) => CL(14:1(11Z)/14:1(11Z)/18:0/20:1(13Z))
2-MLCL(16:0/16:0/16:0/0:0) => CL(14:1(11Z)/14:1(11Z)/18:0/22:0)
2-MLCL(16:0/16:0/16:0/0:0) => CL(14:1(11Z)/14:1(11Z)/18:0/22:1(11Z))
2-MLCL(16:0/16:0/16:0/0:0) => CL(14:1(11Z)/14:1(11Z)/18:0/22:1(9Z))
2-MLCL(16:0/16:0/16:0/0:0) => CL(14:1(11Z)/14:1(11Z)/18:0/24:0)
2-MLCL(16:0/16:0/16:0/0:0) => CL(14:1(11Z)/14:1(11Z)/18:0/24:1(11Z))
2-MLCL(16:0/16:0/16:0/0:0) => CL(14:1(11Z)/14:1(11Z)/18:0/24:1(9Z))
2-MLCL(16:0/16:0/16:0/0:0) => CL(14:1(11Z)/14:1(11Z)/18:0/26:0)
2-MLCL(16:0/16:0/16:0/0:0) => CL(14:1(11Z)/14:1(11Z)/18:0/26:1(11Z))
2-MLCL(16:0/16:0/16:0/0:0) => CL(14:1(11Z)/14:1(11Z)/18:0/26:1(9Z))
2-MLCL(16:0/16:0/16:0/0:0) => CL(14:1(11Z)/14:1(11Z)/18:1(11Z)/20:0)
2-MLCL(16:0/16:0/16:0/0:0) => CL(14:1(11Z)/14:1(11Z)/18:1(11Z)/20:1(11Z))
2-MLCL(16:0/16:0/16:0/0:0) => CL(14:1(11Z)/14:1(11Z)/18:1(11Z)/20:1(13Z))
2-MLCL(16:0/16:0/16:0/0:0) => CL(14:1(11Z)/14:1(11Z)/18:1(11Z)/22:0)
2-MLCL(16:0/16:0/16:0/0:0) => CL(14:1(11Z)/14:1(11Z)/18:1(11Z)/22:1(11Z))
2-MLCL(16:0/16:0/16:0/0:0) => CL(14:1(11Z)/14:1(11Z)/18:1(11Z)/22:1(9Z))
2-MLCL(16:0/16:0/16:0/0:0) => CL(14:1(11Z)/14:1(11Z)/18:1(11Z)/24:0)
2-MLCL(16:0/16:0/16:0/0:0) => CL(14:1(11Z)/14:1(11Z)/18:1(11Z)/24:1(11Z))
2-MLCL(16:0/16:0/16:0/0:0) => CL(14:1(11Z)/14:1(11Z)/18:1(11Z)/24:1(9Z))
2-MLCL(16:0/16:0/16:0/0:0) => CL(14:1(11Z)/14:1(11Z)/18:1(11Z)/26:0)
2-MLCL(16:0/16:0/16:0/0:0) => CL(14:1(11Z)/14:1(11Z)/18:1(11Z)/26:1(11Z))
2-MLCL(16:0/16:0/16:0/0:0) => CL(14:1(11Z)/14:1(11Z)/18:1(11Z)/26:1(9Z))
2-MLCL(16:0/16:0/16:0/0:0) => CL(14:1(11Z)/14:1(11Z)/18:1(9Z)/20:0)
2-MLCL(16:0/16:0/16:0/0:0) => CL(14:1(11Z)/14:1(11Z)/18:1(9Z)/20:1(11Z))
2-MLCL(16:0/16:0/16:0/0:0) => CL(14:1(11Z)/14:1(11Z)/18:1(9Z)/20:1(13Z))
2-MLCL(16:0/16:0/16:0/0:0) => CL(14:1(11Z)/14:1(11Z)/18:1(9Z)/22:0)
2-MLCL(16:0/16:0/16:0/0:0) => CL(14:1(11Z)/14:1(11Z)/18:1(9Z)/22:1(11Z))
2-MLCL(16:0/16:0/16:0/0:0) => CL(14:1(11Z)/14:1(11Z)/18:1(9Z)/22:1(9Z))
2-MLCL(16:0/16:0/16:0/0:0) => CL(14:1(11Z)/14:1(11Z)/18:1(9Z)/24:0)
2-MLCL(16:0/16:0/16:0/0:0) => CL(14:1(11Z)/14:1(11Z)/18:1(9Z)/24:1(11Z))